Pathway figure: The pro-oncogenic and anti-oncogenic effects of the NGF signaling pathway in CSC metabolism and EMT
Paper: Cancer stem cells-driven tumor growth and immune escape: the Janus face of neurotrophins. Viviana Triaca, et al. Aging (Albany NY). 2019 Dec 15;11(23):11770-11792. PMC6932930, F2

Caption: The pro-oncogenic and anti-oncogenic effects of the NGF signaling pathway in CSC metabolism and EMT. Schematic model illustrating the opposite pro-oncogenic (left) and anti-oncogenic (right) actions of NGF signaling pathway in the control of CSCs growth and cancer evasion from the host immune system. Pro-oncogenic pathway. CSCs promote tumor growth, perineural invasion, CSCs proliferation and spreading through vessels and nerves by NGF release. In fact, tumor-released NGF attracts cholinergic endings and promotes cancer expansion and neoangiogenesis through neuronal-derived Ach and VEGF. Further, CSCs inhibit the host immune response and facilitate metastatic spreading through IL-10, IL-6, and TGF-β. Excess amount of proNGF stimulates macrophages polarization toward the M2 phenotype, giving rise to TAMs, which are unable to phagocytize cancer cells. Moreover, MDSCs induce Tregs expansion by TGF-β release and contribute to dismount the T-cells mediated immune response. Anti-oncogenic pathway. On the other hand, increasing evidences pinpoint a role for NGF pathway in promoting tumor surveillance by both natural and adaptive immune cells. The NGF-TrkA signaling system induces phagocytic M1 macrophages, thus resolving cancerogenic inflammation. Moreover, NGF receptors allow membrane exposure of activatory NK receptors. The p75-expressing γδ T cells are phagocytic T cells of the so-called “lymphoid stress surveillance” system. NGF-TrkA promotes MHC-I and MHC-II expression by cancer cells and CSCs, and allow recruitment of IL-2 activated T cells in lymph- , promoting the tumor mass eradication. The illustration includes images modified from “freevector.com”, distributed under the Creative Commons Attribution 4.0 license (CC BY 4.0).
